MNXR186338: reaction in the MetaNetX namespace

Reaction: L-alanyl-(2S,3E)-amino-4-methoxy-but-3-enoyl-L-alanyl-[AmbE non-ribosomal peptide synthase] (MNXM743906) = L-alanyl-L-glutamyl-L-alanyl--[AmbE non-ribosomal peptide synthase] (MNXM743908)
Not balanced or not checked.
Compounds:
- L-alanyl-(2S,3E)-amino-4-methoxy-but-3-enoyl-L-alanyl-[AmbE non-ribosomal peptide synthase] (MNXM743906; metacycM:L-alanyl-AMB-L-alanyl-AmbE), C25H43N6O12PS*2, charge 0, SMILES [*]N[C@@H](COP(=O)([O-])OCC(C)(C)[C@@H](O)C(=O)NCCC(=O)NCCSC(=O)[C@H](C)NC(=O)[C@H](/C=C/OC)NC(=O)[C@H](C)[NH3+])C([*])=O
- L-alanyl-L-glutamyl-L-alanyl--[AmbE non-ribosomal peptide synthase] (MNXM743908; metacycM:L-alanyl-L-glutamyl-L-alanyl-AmbE), C25H42N6O13PS*2, charge -1, SMILES [*]N[C@@H](COP(=O)([O-])OCC(C)(C)[C@@H](O)C(=O)NCCC(=O)NCCSC(=O)[C@H](C)NC(=O)[C@H](CCC(=O)[O-])NC(=O)[C@H](C)[NH3+])C([*])=O

The same reaction in each source database:
- MetaCyc RXN-18808: L-alanyl-L-glutamyl-L-alanyl--[AmbE non-ribosomal peptide synthase] => L-alanyl-(2S,3E)-amino-4-methoxy-but-3-enoyl-L-alanyl-[AmbE non-ribosomal peptide synthase]
- ModelSEED rxn45506: L-alanyl-L-glutamyl-L-alanyl-AmbE = L-alanyl-AMB-L-alanyl-AmbE
